Regulated operon: gerAABC
Species: Bacillus subtilis 168
Database: DBTBS 4.1

Genes
Genes Synonyms Direction Genome position Function COG ID
gerAA
+ 3390782..3392230

yndD-BAC  
gerAB
+ 3392199..3393296

 
gerAC
+ 3393293..3394414

 

Operon evidence: transcriptional fusions; upstream and downstream genes are in the opposite direction
Reference: Zuberi AR, et al. (1987)

Promoters

Binding factor Regulation Location Absolute position Binding seq.(cis-element) Experimental evidence
SigF Promoter -39:+2 3390714..3390754 CACAGTATATCATTTTTTTAACAGGAAAAGATAACCTCTAC Feavers IM, et al. (1990): RG PE
SigG Promoter -39:+2 3390714..3390754 CACAGTATATCATTTTTTTAACAGGAAAAGATAACCTCTAC Feavers IM, et al. (1990): RG PE
SpoVT Negative ND ND ND Bagyan I, et al. (1996): DB

Terminator

No Data
